Purine metabolsm in Lactiplantibacillus plantarum
Subsystem of Ankrah2021 - Genome scale metabolic model of Drosophila gut microbe Lactobacillus plantarum (BioModels MODEL2002040006), a genome-scale metabolic model of Lactiplantibacillus plantarum. It holds 1 reaction and 2 genes.

reaction | equation | compartment | EC | gene rule | PMID
Adenine phosphoribosyltransferase | Adenine + 5-Phospho-alpha-D-ribose 1-diphosphate -> AMP + Diphosphate | cytoplasm | 2.4.2.7 | LpDm1_0129 or LpDm1_0356 | -